A KEGG ortholog group

[Pathways]
Viral genome structure (map03230)
Viral replication (map03240)
Virion - Enterovirus (map03263)

[Functional classification]
KEGG Orthology (KO) > Brite Hierarchies > Viral protein families > Viral proteins
Viral proteins > +ssRNA viruses > Enterovirus

The ortholog described above: Enterovirus protein 3AB
KEGG ortholog K25295

[References]
Plotch SJ and Palant O. Poliovirus protein 3AB forms a complex with and stimulates the activity of the viral RNA polymerase, 3Dpol. J Virol 69:7169-79 (1995) PMID:7474138
